Type: synthetic organic

Targets:
mGlu4 receptor [GRM4] (allosteric modulator, positive, non-selective; pEC50 6.3-6.8; human; obtained in the presence of L-AP4; PMID 12684257)
mGlu5 receptor [GRM5] (allosteric modulator, negative; pIC50 5.9-6.5; human; PMID 11814808, 10381773)

Ligand: SIB-1893